Organism: Mus musculus
Source: CORUM
Purification: coimmunoprecipitation;  two hybrid;  affinity chromatography technologies
Reference: PMID 15979067

Subunits (2):
- Cxadr (coxsackie virus and adenovirus receptor): Coxsackievirus and adenovirus receptor homolog 
- Lnx2 (ligand of numb-protein X 2): Ligand of Numb protein X 2

Complex: Car-Lnx2 complex
Functions: protein binding; single organismal cell-cell adhesion
